Reaction: L-threonine [side 1] + Na(+) [side 2] + L-homoserine [side 2] = L-threonine [side 2] + Na(+) [side 1] + L-homoserine [side 1]
Mass and charge balanced. Transport between compartments.

The same reaction in each source database:
- BiGG: L-Homoserine [cytosol] + Sodium [cytosol] + L-Threonine [extracellular] = L-Threonine [cytosol] + L-Homoserine [extracellular] + Sodium [extracellular]
- VMH: Sodium [extracellular] + L-threonine [cytosol] + L-homoserine [extracellular] => Sodium [cytosol] + L-threonine [extracellular] + L-homoserine [cytosol]

Names: Y+LAT2 Utilized transport

Source identifiers: BiGG r1895, VMH r1895
MetaNetX MNXR105807
